Type: small molecule
Organism: Homo sapiens

Curated causal relations that act on it:
TARS1 ([this small molecule]--tRNA ligase 1, cytoplasmic) down-regulates the quantity of [this small molecule] by chemical modification.
  Evidence (PMID 25824639; Homo sapiens): Here we show, using X-ray crystal structures and functional analyses, that a single molecule of borrelidin simultaneously occupies four distinct subsites within the catalytic domain of bacterial and human ThrRSs. These include the three substrate-binding sites for amino acid, ATP and tRNA associated with aminoacylation, and a fourth 'orthogonal' subsite created as a consequence of binding.

Regulated entity: threonine
Identifier: CHEBI:26986